Reaction: S-adenosyl-L-homocysteine + 3,7-dimethylmyricetin = S-adenosyl-L-methionine + 7-O-methylmyricetin
Mass and charge balanced.
Compounds:
- S-adenosyl-L-homocysteine (MNXM1102167; chebi:57856), C14H20N6O5S, charge 0, SMILES NC1=NC=NC2=C1N=CN2[C@@H]1O[C@H](CSCC[C@H]([NH3+])C(=O)[O-])[C@@H](O)[C@H]1O
- 3,7-dimethylmyricetin (MNXM114394; metacycM:CPD-14942), C17H14O8, charge 0, SMILES COC1=CC2=C(C(=O)C(OC)=C(C3=CC(O)=C(O)C(O)=C3)O2)C(O)=C1
- S-adenosyl-L-methionine (MNXM1363767; chebi:59789), C15H23N6O5S, charge 1, SMILES C[S+](CC[C@H]([NH3+])C(=O)[O-])C[C@H]1O[C@@H](N2C=NC3=C2N=CN=C3N)[C@H](O)[C@@H]1O
- 7-O-methylmyricetin (MNXM52979; chebi:194065), C16H11O8, charge -1, SMILES COC1=CC2=C(C(=O)C(O)=C(C3=CC(O)=C(O)C(O)=C3)O2)C([O-])=C1

The same reaction in each source database:
- MetaCyc: S-adenosyl-L-methionine + 7-O-methylmyricetin => 3,7-dimethylmyricetin + S-adenosyl-L-homocysteine + H+
- ModelSEED: S-Adenosyl-L-methionine + 7-O-methylmyricetin = S-Adenosyl-homocysteine + H+ + 3,7-dimethylmyricetin

Names: 7-O-methylmyricetin 3-O-methyltransferase
EC numbers: 2.1.1
Source identifiers: MetaCyc RXN-13925, ModelSEED rxn41593
MetaNetX MNXR118415
